Pathway figure: Metabolic pathway vulnerabilities identified by TraDIS during S
Paper: Genome-wide identification of tissue-specific fitness genes in murine models of Staphylococcus aureus infection. Sally W. Yousief, et al. iScience. 2026 Jan 16;29(1). PMC12757628, F4

Caption: Metabolic pathway vulnerabilities identified by TraDIS during S. aureus infection(A) Overlay of gluconeogenesis, glycolysis, and the PPP, highlighting the genes required across both systemic (kidney and spleen) and skin infection models.(B) Branched-chain amino acid degradation and the mevalonate pathway, depicting genes specifically required during systemic infection. Universally essential genes are shown in gray, whereas survival fitness genes, identified by TraDIS (log2FC ≤ −2, logCPM >2, q < 0.01), are shown in dark teal. The pyk and gpmI genes, which were enriched with transposon insertions in systemic sites and skin niche, respectively, are shown in pink
